PIK3CA (Homo sapiens): relations recorded in Recon X
Pathway Commons derived these pairs by rule from the database's reactions. Any PMIDs belong to those reactions, and may not test the pair.

PIK3CA catalyses a step that follows the step catalysed by CDIPT [PMID 2425833, 7624799, 7628435, 7713498, 8246984, 9113989 and 3 more]; INPP5B [PMID 7624799, 7713498, 7721860, 7761412, 8246984, 9113989 and 5 more]; INPP5E [PMID 7624799, 7713498, 7721860, 7761412, 8246984, 9113989 and 5 more]; MTMR3 [PMID 7556092, 9043658, 9211928, 10358929, 11493657]; OCRL [PMID 7624799, 7713498, 7721860, 7761412, 8246984, 9113989 and 5 more]; PI4K2A [PMID 164238, 2174051, 7624799, 7713498, 8246984, 8662589 and 23 more]; PI4KB [PMID 164238, 2174051, 7624799, 7713498, 8246984, 8662589 and 10 more]; PIK3C2A [PMID 9043658, 9211928, 10358929, 11493657]; PIK3C2B [PMID 9043658, 9211928, 10358929, 11493657]; PIK3C2G [PMID 9043658, 9211928, 10358929, 11493657]; PIK3C3 [PMID 9043658, 9211928, 10358929, 11493657]; PIK3CG [PMID 9043658, 9211928, 10358929, 11493657]; PIP4K2A [PMID 164238, 1374684, 1381348, 2174051, 2466336, 2538472 and 134 more]; PIP4K2B [PMID 164238, 1374684, 1381348, 2174051, 2466336, 2833705 and 133 more]; PIP4K2C [PMID 164238, 1374684, 1381348, 2174051, 2466336, 2833705 and 133 more]; PIP5K1A [PMID 164238, 1374684, 1381348, 1652056, 2170402, 2174051 and 178 more]; PIP5K1B [PMID 164238, 1374684, 1381348, 1652056, 2174051, 2466336 and 177 more]; PIP5K1C [PMID 164238, 1374684, 1381348, 1652056, 2174051, 2466336 and 181 more]; PLD2 [PMID 3135804, 7624799, 7628435, 7713498, 8246984, 9113989 and 3 more]; SYNJ1 [PMID 7624799, 7713498, 7721860, 7761412, 8246984, 9113989 and 24 more]; SYNJ2 [PMID 7624799, 7713498, 7721860, 7761412, 8246984, 9113989 and 24 more].
PIK3CA catalyses a step that precedes the step catalysed by HCST [PMID 9043658, 9211928, 10358929, 11493657]; INPP5A [PMID 2174051, 7624799, 7713498, 8246984, 9113989, 10358929 and 2 more]; INPP5B [PMID 1718960, 2174051, 7624799, 7713498, 8246984, 9113989 and 4 more]; INPP5D [PMID 1374684, 1381348, 1652056, 2174051, 2466336, 2833705 and 171 more]; INPP5E [PMID 2174051, 7624799, 7713498, 8246984, 9113989, 10358929 and 4 more]; INPPL1 [PMID 1374684, 1381348, 1652056, 2174051, 2466336, 2833705 and 171 more]; MTMR3 [PMID 7556092, 9043658, 9211928, 10358929, 11493657]; PI4K2A [PMID 7624799, 7628435, 7713498, 8246984, 9043658, 9113989 and 7 more]; PI4KB [PMID 7624799, 7628435, 7713498, 8246984, 9043658, 9113989 and 7 more]; PIK3C2A [PMID 9043658, 9211928, 10358929, 11493657]; PIK3C2B [PMID 9043658, 9211928, 10358929, 11493657]; PIK3C2G [PMID 9043658, 9211928, 10358929, 11493657]; PIK3C3 [PMID 9043658, 9211928, 10358929, 11493657]; PIK3CB [PMID 9043658, 9211928, 10358929, 11493657]; PIK3CD [PMID 9043658, 9211928, 10358929, 11493657]; PIK3CG [PMID 9043658, 9211928, 10358929, 11493657]; PIK3R1 [PMID 9043658, 9211928, 10358929, 11493657]; PIK3R2 [PMID 9043658, 9211928, 10358929, 11493657]; PIK3R3 [PMID 9043658, 9211928, 10358929, 11493657]; PIK3R5 [PMID 9043658, 9211928, 10358929, 11493657]; PIP4K2A [PMID 7624799, 7628435, 7713498, 8246984, 9043658, 9113989 and 7 more]; PIP4K2B [PMID 7624799, 7628435, 7713498, 8246984, 9043658, 9113989 and 7 more]; PIP4K2C [PMID 7624799, 7628435, 7713498, 8246984, 9043658, 9113989 and 7 more]; PIP5K1A [PMID 1850246, 1851250, 2174884, 7624799, 7628435, 7713498 and 27 more]; PIP5K1B [PMID 1850246, 1851250, 2174884, 7624799, 7628435, 7713498 and 27 more].
PIK3CA catalyses a step that precedes the step catalysed by PIP5K1C [PMID 1850246, 1851250, 2174884, 7624799, 7628435, 7713498 and 27 more]; SYNJ1 [PMID 2174051, 7624799, 7713498, 8246984, 8552192, 9113989 and 4 more]; SYNJ2 [PMID 2174051, 7624799, 7713498, 8246984, 9113989, 9388224 and 4 more].
PIK3CA controls consumption of 1-phosphatidyl-1D-myo-inositol 3,5-bisphosphate(5-) [PMID 9043658, 9211928, 10358929, 11493657]; 1-phosphatidyl-1D-myo-inositol 4,5-bisphosphate [PMID 2174051, 7624799, 7713498, 8246984, 9113989, 10508235 and 13 more]; 1-phosphatidyl-1D-myo-inositol 4-phosphate(3-) [PMID 7624799, 7713498, 8246984, 9113989, 9337861, 9830063 and 1 more]; 1-phosphatidyl-1D-myo-inositol 5-phosphate(3-) [PMID 9043658, 9211928, 10358929, 11493657]; 1-phosphatidyl-1D-myo-inositol(1-) [PMID 7624799, 7628435, 7713498, 8246984, 9113989, 9337861 and 2 more].
PIK3CA controls production of 1-phosphatidyl-1D-myo-inositol 3,4,5-trisphosphate(7-) [PMID 1374684, 1381348, 2174051, 2466336, 2833705, 7543144 and 118 more]; 1-phosphatidyl-1D-myo-inositol 3,4-bisphosphate(5-) [PMID 7624799, 7713498, 8246984, 9113989, 9337861, 9830063 and 1 more]; 1-phosphatidyl-1D-myo-inositol 3,5-bisphosphate(5-) [PMID 9043658, 9211928, 10358929, 11493657]; 1-phosphatidyl-1D-myo-inositol 3-phosphate(3-) [PMID 7624799, 7628435, 7713498, 8246984, 9113989, 9337861 and 2 more]; 1-phosphatidyl-1D-myo-inositol 5-phosphate(3-) [PMID 9043658, 9211928, 10358929, 11493657].
PIK3CA is in a complex with PIK3R1 [PMID 10372961, 10508235, 11114738, 13678960, 14681455, 15689573 and 7 more]; PIK3R2 [PMID 10372961, 10508235, 14681455, 15996891, 16307172, 16621671 and 4 more]; PIK3R3 [PMID 14681455, 20379207, 22402981, 24587488].